PKG
Plasmodium falciparum, iPTMnet

Note: the organism is that of the substrates

Substrates (phosphorylation sites) (2):
- CDPK1 (CAMK family serine/threonine-protein kinase): S64 (UniProt); T231 (UniProt); PMID 22539638
- MyoA (myosin family protein): S19 (UniProt); PMID 26149123
